Rbpj: innate immunity interactions
Curated in InnateDB. Organism: Mus musculus.

- Rbpj physically associates with Cr2 promoter (physical association; Rbpj DNA, Cr2 DNA). chromatin immunoprecipitation assay, b cell, spleen, PMID 17140663; chromatin immunoprecipitation assay, splenocyte, spleen, PMID 17513763
- Rbpj physically associates with Fcer2a promoter (physical association; Rbpj DNA, Fcer2a DNA). chromatin immunoprecipitation assay, b cell, spleen, PMID 17140663; chromatin immunoprecipitation assay, splenocyte, spleen, PMID 17513763
- Runx3 physically associates with Rbpj gene (physical association; Rbpj DNA). chromatin immunoprecipitation array, dendritic cell, bone marrow, PMID 24204843